IL-6 Paradox: Context Dependent Interplay of SOCS3 and AMPK
The IL-6 Paradox: Context Dependent Interplay of SOCS3 and AMPK. Jessica L Sarvas, et al. J Diabetes Metab. ;Suppl 13:10.4172/2155-6156.S13-003. PMC3828628, F1

Chronic low-grade inflammation is associated with increased levels of IL-6, which leads to increased phosphorylation of STAT3, and subsequent increased SOCS3 expression. Increased SOCS3 mediates the inhibitory effects of IL-6 on insulin signaling and glucose uptake. SOCS3 directly disrupts insulin signaling by binding to IR and preventing interaction with IRS-1 (primarily in skeletal muscle and adipose tissue)/IRS-2 (primarily in the liver), and may target IRS-1/IRS-2 for degradation. Disrupting the early signaling events also has downstream effects on other proteins in the insulin pathway including PI3K and Akt, ultimately leading to insulin resistance and attenuated GLUT-4 mediated glucose uptake. Chronically elevated leptin levels also leads to increased SOCS3 expression, which can also directly inhibit insulin mediated glucose uptake. In addition, SOCS3 can have indirect effects on glucose uptake; increased SOCS3 leading to leptin resistance, and impaired leptin mediated AMPK activation. In contrast, acute/transient IL-6 elevations in response to exercise do not cause sustained increased SOCS3 expression, but cause increased insulin sensitivity in peripheral tissues by increased AMPK activity and subsequent increased glucose uptake. IL-6 mediated activation of AMPK in response to exercise is blunted in chronic inflammatory states. Since IL-6 is required for exercise-induced AMPK activation and obesity results in a blunted exercise-induced activation of AMPK, it is possible that increased SOCS3 may cause IL-6 resistance, which results in diminished AMPK activity and increased insulin resistance. IL-6: Interleukin-6; STAT3: Signal Transducer and Activator of Transcription 3; SOCS3: Suppressor of Cytokine Signaling 3; IR: Insulin Receptor; IRS: Insulin Receptor Substrate; PI3K: Phosphoinositide 3 Kinase; GLUT-4: Glucose Transporter 4; AMPK: AMP activated Protein Kinase

Automatic matches of the figure's words to Homo sapiens gene names (unchecked): IRS1, SOCS3, STAT3
